SLC35E3
Organism: Homo sapiens
Identifier: Q7Z769
Protein name: Solute carrier family 35 member E3

Regulation collected from pathway and interaction resources:
- HIF1A (Hypoxia-inducible factor 1-alpha) regulates transcription of SLC35E3 [HTRIdb; PMID 19828020]

Intercellular roles and location: intracellular, receptor, transmembrane